Quinidine sulfate (USP)
KEGG drug D02272
Also called: Quinidine sulfate hydrate (JP19); Quinidex (TN)

[Properties]
Formula: (C20H24N2O2)2. H2SO4. 2H2O
Exact mass: 782.3561
Mol weight: 782.94

[Efficacy]
Antiarrhythmic, Sodium channel blocker

[Diseases]
Atrial fibrillation

[Targets]
SCN1A
SCN2A
SCN3A
SCN4A
SCN5A
SCN8A
SCN9A
SCN10A
SCN11A

[Pathways of the targets]
Adrenergic signaling in cardiomyocytes (hsa04261)
Dopaminergic synapse (hsa04728)

[Metabolism]
Enzyme: CYP3A4

[Class]
Cardiovascular agent
DG01653  Antiarrhythmics
DG01652  Class I antiarrhythmic agent
DG01649  Class Ia antiarrhythmic agent
Metabolizing enzyme substrate
DG01633  CYP3A/CYP3A4 substrate
DG02913  CYP3A4 substrate

[Classification]
Anatomical Therapeutic Chemical (ATC) classification > C CARDIOVASCULAR SYSTEM > C01 CARDIAC THERAPY > C01B ANTIARRHYTHMICS, CLASS I AND III > C01BA Antiarrhythmics, class Ia > C01BA01 Quinidine
USP drug classification > Cardiovascular Agents > Antiarrhythmics > Vaughn Williams-Class I > Quinidine
Therapeutic category of drugs in Japan > 2  Agents affecting individual organs > 21  Cardiovascular agents > 212  Antiarrhythmic agents > 2122  Quinidines
Drug groups > Cardiovascular agent > DG01653  Antiarrhythmics > DG01652  Class I antiarrhythmic agent > DG01649  Class Ia antiarrhythmic agent > DG00192  Quinidine
Drug groups > Metabolizing enzyme substrate > DG01633  CYP3A/CYP3A4 substrate > DG02913  CYP3A4 substrate > DG00192  Quinidine
Target-based classification of drugs > Ion channels > Voltage-gated ion channels > Sodium channels > SCN1A
Target-based classification of drugs > Ion channels > Voltage-gated ion channels > Sodium channels > SCN2A
Target-based classification of drugs > Ion channels > Voltage-gated ion channels > Sodium channels > SCN3A
Target-based classification of drugs > Ion channels > Voltage-gated ion channels > Sodium channels > SCN4A
Target-based classification of drugs > Ion channels > Voltage-gated ion channels > Sodium channels > SCN5A
Target-based classification of drugs > Ion channels > Voltage-gated ion channels > Sodium channels > SCN8A
Target-based classification of drugs > Ion channels > Voltage-gated ion channels > Sodium channels > SCN9A
Target-based classification of drugs > Ion channels > Voltage-gated ion channels > Sodium channels > SCN10A
Target-based classification of drugs > Ion channels > Voltage-gated ion channels > Sodium channels > SCN11A
Drugs listed in the Japanese Pharmacopoeia > Chemicals
Drug metabolizing enzymes and transporters [br08309.html] > Drug metabolizing enzymes
Pharmacogenomic biomarkers [br08341.html] > Polymorphisms and mutations affecting drug response

[Comment]
Therapeutic category: 2122
ATC code: C01BA01
Chemical structure group: DG00192
Product (DG00192): D00642<US> D02272<JP/US>
Product (mixture): D10208<US>

[Cross-references]
CAS: 6591-63-5
PubChem: 7849331
LigandBox: D02272
J-GLOBAL: J2.223.647D
